Androgen receptor signaling pathway
Organism: Canis familiaris. WikiPathways WP1133.
This pathway was inferred from Homo sapiens pathway WP138(r47971)] with a 92% conversion rate.
Classified as: androgen signaling pathway

Androgens, mainly testosterone and 5alpha-dihydrotestosterone (DHT) play significant role in the growth and development of the male reproductive organs. These steroid hormones bring about their biological functions through their associations with Androgen receptor (AR), a 110 KDa ligand dependent transcription factor that falls under the group of nuclear receptor superfamily. DHT binds the receptor with high affinity compared to testosterone. The AR gene is located in the X chromosome at Xq11-12 site. AR is cytosolic protein, which in the ligand unbound state, is present as a complex with various Heat shock proteins primarily Hsp70, 90 and 56 as well as p23. Upon ligand binding, it dissociates from the complex. AR is found to be expressed in a number of tissues and cells including prostate, testis, seminal vescicle, epididymis, skin, skeletal muscle, cardiac muscle, liver and central nervous system. The protein has four functional domains- an N terminal domain (NTD), a DNA binding domain (DBD), a hinge region and a Ligand binding Domain (LBD). The DBD is a 658 amino acid residue region that has ZNF motifs which allows it bind to DNA. The rest of the domains are involved in dimerization and ligand binding. Two phosphorylation events are proposed to play very important role in the activation of the receptor upon ligand binding. The first phosphorylation event releases the ligand binding domain for hormone binding. The subsequent phosphorylation event is triggered upon hormone binding. Activated AR upon ligand binding undergoes conformational change to form a homodimer and interacts tightly with the Androgen Response Element (ARE). The androgen receptor is known to bind to many co-regulators at different time points and in different cell types. This DNA protein complex triggers the expression of various target genes that are associated with the male phenotype. Modulation of the AR activity is carried out by several transcription factors like ARA70, TR4, SRC family members and CBP/p300 and other associated proteins. FXXLF and WXXLF motifs containing coactivators such as the p160 members bind with the AF2 region of the Ligand Binding Domain of the AR. Androgen receptors are known to induce apoptosis under certain conditions. Various regulators that regulate androgen induced apoptosis include BRCA1 and Smad3 and Akt. Mutation in AR are also known to be associated in a number of diseases including spinal and bulbar muscular atrophy (SBMA) or Kennedy's disease and Androgen Insensitivity syndrome (AIS). Abnormal amplification of the androgen gene as well as deregulation of AR gene expression have been shown to be associated with prostate cancer.


Please access this pathway at NetSlim database.

If you use this pathway, please cite the following paper:
Kandasamy, K., Mohan, S. S., Raju, R., Keerthikumar, S., Kumar, G. S. S., Venugopal, A. K., Telikicherla, D., Navarro, J. D., Mathivanan, S., Pecquet, C., Gollapudi, S. K., Tattikota, S. G., Mohan, S., Padhukasahasram, H., Subbannayya, Y., Goel, R., Jacob, H. K. C., Zhong, J., Sekhar, R., Nanjappa, V., Balakrishnan, L., Subbaiah, R., Ramachandra, Y. L., Rahiman, B. A., Prasad, T. S. K., Lin, J., Houtman, J. C. D., Desiderio, S., Renauld, J., Constantinescu, S. N., Ohara, O., Hirano, T., Kubo, M., Singh, S., Khatri, P., Draghici, S., Bader, G. D., Sander, C., Leonard, W. J. and Pandey, A. (2010). NetPath: A public resource of curated signal transduction pathways.  Genome Biology . 11:R3.

Interactions (the order is not curated; it follows the arrows of the diagram):
1. AR leads to GNB2L1 (Stimulation of Androgen receptor with DHT induces the interaction of ligand binding domain of AR with RACK1 in LNCaP cells(cell line))
2. AR leads to PTK2 {P} (dashed line)
3. AR leads to SRC {P} (Androgen stimulation leads to interaction of androgen receptor with SRC and p85 alpha subunit of PI3-kinase in HEK293 cells.)
4. PTK2 {P} leads to PIK3R1 {P} (dashed line)
5. SRC {P} leads to PIK3R1 {P} (dashed line)
6. AR {P} leads to EGFR (Stimulation with synthetic androgen R1881 induces the interaction of AR with EGFR in PC3 cells.)
7. AR {P} leads to FLNA (hinge region of AR interacts with FLNA in a ligand enhanced manner in LNCaP cells (cell line))
8. AR {P} leads to CAV1 (DHT stimulation leads to the interaction between AR and CAV1 in PC3 cell lines.; Overexpression of CAV1 enhances AR-mediated transcriptional activity and increases the sensitivity of AR to ligand-dependent activation in HEK 293 cells.)
9. AR {P} leads to PTEN (Stimulation of Androgen receptor with DHT induces the interaction of Androgen receptor with PTEN in LNCaP cells.)
10. CDC42 (LOC403934) leads to RHOA (dashed line)
11. PIK3R2 {P} leads to RAC1 {GTP} (dashed line; DHT and testosterone induces activation of Rac1and CDC42 in LNCaP cells.)
12. PIK3R2 {P} leads to AKT1 {P} (inhibited by PTEN; dashed line)
13. RHOB leads to ROCK1 (dashed line; Testosterone stimulation leads to the activation of ROCK1 in DU145 and LNCaP cells.)
14. ROCK2 leads to LIMK2 {P} (dashed line; Testosterone stimulation induces phoshorylation of LIMK2 in vitro.)
15. LIMK2 {P} leads to DSTN {P} (dashed line; Testpsterone stimulation induces destrin phosphorylation in vitro)
16. DSTN {P} leads to Actin polymerization (dashed line; Activation of RhoA/B and ROCK is implicated in membrane androgen receptor-dependent actin polymerization.)
17. UBE2I leads to AR (Testosterone induces the sumoylation of Androgen receptor in HeLa cells.)
18. FKBP4 leads to AR (Stimulation with DHT induces the interaction of FKBP52 with AR in rabbit reticulocyte.)
19. STUB1 leads to AR (Stimulation with DHT induces the interaction of CHIP with NH2-terminal conserved motif of AR in COS-7 cells. CHIP functions as a negative regulator of AR transcriptional activity by promoting AR degradation.)
20. AR leads to AR (dashed line)
21. AR leads to ETV5 (DHT induces interaction between AR and ERM in CV-1 cells.)
22. CCNE1 leads to AR (Androgen receptor interacts with CCNE1 in MDAH041 cells.)
23. PSMC3IP leads to AR (AR interacts with TBPIP both in the presence and absence of DHT in LNCaP cells and in vitro. It acts as a positive regulator of AR transactivation.)
24. ZMIZ1 leads to AR (Stimulation with DHT induces the interaction of androgen receptor with Zimp10 in CV1 cells. hZimp10 is capable of enhancing the sumoylation of AR.)
25. CREB1 {P} leads to AR (Stimulation with DHT induces interaction of AR with CREB and this interaction is mediated by CBP in COS 7 cells.)
26. TGFB1I1 leads to AR (AR interacts with ARA55 in H1299 human lung cancer cells in a ligand dependent manner.)
27. SIRT1 leads to AR (SIRT1, a corepressor interacts with the conserved lysine motif of Androgen receptor in LNCaP cells.)
28. PRDX1 leads to AR (Stimulation with DHT induces the interaction between Androgen Receptor and PRDX1 in COS-7 cells.)
29. PIAS4 leads to AR (DNA binding domain of AR interacts with PIAS4 in vitro.)
30. CCND1 leads to AR (N-terminal domain of AR interacts with Cyclin D1 in CV1 and LNCaP cells in a ligand-dependent manner and inhibits its transcriptional ability.)
31. RAD9A leads to AR (Ligand binding domain of AR interacts with RAD9 in 293T cells and CWR22R cell lines.)
32. DAXX leads to AR (Stimulation with Androgen induces the interaction of DAXX with N-terminal and the DNA-binding domain of AR in LNCaP and COS-1 cells.)
33. KAT5 leads to AR (KAT5 acetylates AR in COS-7 cells.)
34. CTNNB1 leads to AR (On stimulation with DHT, CTNNB1 interacts with AR in CV1 cells.; On stimulation with DHT, interaction of androgen receptor with TCF4 in CV1 cells.)
35. RNF14 leads to AR (DHT induces the interaction between AR and ARA54 in HepG2, DU145 cells and enhances trans-activation of AR.)
36. KAT2B leads to AR (PCAF acetylates AR at Lys-631, Lys-633, Lys-634by and thus enhances AR activity.)
37. SMARCE1 leads to AR (Stimulation with DHT induces the interaction between Androgen receptor and BAF57 in LNCaP and LB1-Luc cells.)
38. ZNF318 leads to AR (Stimulatio nwith DHT induces the interaction of TZF with activation function-1 (AF-1) domain of AR in LNCaP cells.)
39. CREBBP leads to AR (AR interacts with CBP in COS-1 cells.)
40. RB1 leads to AR (Stimualtion with DHT induces the interaction of NT and DB domain of AR with RB in DU145 cells.)
41. AES leads to AR (R1881 induces the interaction of AES with N-terminal region of AR in PC3 cells. AES is acts as repressor of AR.)
42. FOXO1 leads to AR (Foxo1 is recruited by liganded AR to the chromatin of AR target gene promoters, where it interferes with AR-DNA interactions.)
43. NR0B2 leads to AR (On AR ligand dependant activation, NR0B2 interacts with AR at the NTD and LBD domain and inhibits AR transcriptional activity in yeast cells and CV-1 and CHO cells respectively.)
44. NR2C2 leads to AR (DHT induces TR4 interaction with Androgen receptor in H1299 cells.)
45. CALR leads to AR (On androgen stimulation, CALR interacts with AR in PC3 and Cos-7 cells and inhibits AR transcriptional activities in vivo.)
46. EP300 leads to AR (On stimulation by DHT, EP300 acetylates ARat Lys residues at 631, 633,634 in DU145 cells.)
47. JUN leads to AR (Stimulation with Androgen induces the interaction of region of AR between the DNA and ligand binding domains with the leucine zipper region of c-Jun in a ligand dependent manner in LNcap cells. c-Jun acts as both activator and repressor of AR.)
48. CARM1 leads to AR (CARM1 an activator of AR interacts with AR.)
49. KDM1A leads to AR (Stimulation with Androgen induces the interaction of LSD1 with AR in mouse testis. LSD1 demethylates histone and stimulate androgen receptor-dependent gene transcription.)
50. PARK7 leads to AR (Androgen stimulates the interaction between Androgen receptor and PARK7 in LNCaP cells.)
51. NCOR1 leads to AR (Stimulation with androgen induces the interaction of LBD domain of NCOR with AR in LNCaP cells.)
52. FHL2 leads to AR (Stimulation with androgen receptor with DHT induces the interaction of androgen receptor with FHL2 in CV1 cells.)
53. SMAD4 leads to AR (Stimulation with androgen induces the interaction of SMAD4 with DB and LB domains of AR in LNCaP cells.)
54. NCOA4 leads to AR (DHT and testosterone induces the interaction between AR and ARA70 in HepG2, DU145 cells and yeast.)
55. NCOA3 leads to AR (DHT induces the interaction of NCOA3 with N-terminal and ligand binding domiains of Androgen receptor in Yeast cells.)
56. BAG1 leads to AR (BAG1L interacts with NH2-terminal region of AR in COS-7 cells.)
57. GSK3B leads to AR (Upon stimulation of Androgen receptor with androgen leads to the interaction and phosphorylation of ligand binding domain of AR by GSK3beta in DU-145, LNCaP , PC3 and COS-1 cells(cell line). This results in the suppression of androgen receptor activity.)
58. PATZ1 leads to AR (Stimulation with androgen induces the interaction of AR with PATZ in CV-1 cells.)
59. PATZ1 leads to RNF4 (PATZ1 interacts with RNF4 in CV-1 cells.)
60. RNF4 leads to AR (AR interacts with RNF4 in CV-1 cells.)
61. MDM2 leads to AR (AR and HDAC1 are ubiquitinated by MDM2 in response to Androgen in LNCaP cells.)
62. MDM2 leads to HDAC1 (AR and HDAC1 are ubiquitinated by MDM2 in response to Androgen in LNCaP cells.)
63. HDAC1 leads to AR (On androgen stimulation, HDAC1 interacts with AR and induces the deacetylation of AR in COS-7 cells.)
64. PIAS2 leads to AR (Testosterone induces the interaction between Androgen Receptor and ARIP3 in HeLa, COS-1 and mammalian cells and in vitro.; low amounts of coexpressed ARIP3 enhanced AR-dependent transactivation up to 4-fold, but the effect vanished gradually with increasing amounts of ARIP3 expression plasmid in COS-1 cells.)
65. RAN leads to AR (ARA24 interacting with AR from the DHT-treated LNCaP cells)
66. BRCA1 leads to AR (DHT induces interaction of AR with BRCA1 in prostate cancer DU145 and PC-3 cells .)
67. RELA leads to AR (Testosterone induces the between Androgen Receptor and RELA in COS-1 cells.)
68. RUNX2 leads to AR (Stimulation with DHT induces the interaction of DNA binding domain of AR with PST and RUNT domians of RUNX2 in MC3T3-E1 and PC3 cells. AR abrogates RUNX2 its recruitment to DNA.)
69. KAT7 leads to AR (DHT induces the interaction between AR and HBO1 in CV-1 and PC-3 cells.)
70. NCOA1 leads to AR (SRC-1 and TIF2 forms a complex and interacts with AR in LNCaP and androgen independent CDC2 cells.)
71. UBE3A leads to AR (Stimulation with R1881 induces interaction between E6-AP and androgen receptor in prostrate cancer cell lines.)
72. PIAS1 leads to AR (Stimulation with Androgen indices the interaction of iDNA binding domain of Androgen receptor interacts with LXXLL motifs of PIAS1 in COS-1 cells. PIAS1 acts as both coactivator and repressor of androgen receptor.)
73. SMAD3 leads to AR (Stimulation with Androgen induces the interaction of SmAD3 withLB domina of AR in LNCaP cells. SmAD3 acts as both coactivator and repressor of AR.)
74. SMAD3 -> KLK3 RNA (transcription/translation) (SMAD3 which acts both coactivator and repressor of AR induces the expression of PSA in LNCaP cells.)
75. RNF6 leads to AR (RNF6 ubiquitinates AR at Lys-846 and Lys-848 in CWR-R1, LNCaP and COS-1 cells.)
76. RNF6 -> RLN1 RNA (transcription/translation) (dashed line; RNF6, an coactivator of AR induces the expression of RLN1.)
77. RNF6 -> BMF RNA (transcription/translation) (this step -> PPAP2A RNA (transcription/translation); dashed line)
78. LOC100856038 (PAK6) leads to AR (Stimulation with androgen induces the interaction PAK6 with DB and LB domain of AR in CV1 cells. PAK6 is an activator of AR.)
79. PIAS3 leads to AR (DHT stimulation induces the interaction of PIAS3 with AR in LNCaP cells. PIAS3 acts as both activator and repressor of AR.)
80. TGIF1 leads to HDAC1 (DHT induces the interaction between TGIF and SIN3A and HDAC1 in CV1 cells.This complex suppresses AR transactivation.)
81. SP1 leads to AR (Stimulation with Androgen induces the interaction of SP1 with AR in LNCaP-FGC and SK-N-BE(2)-C cells.)
82. SP1 -> CDKN1A RNA (transcription/translation) (Stimulation with Androgen induces the interaction of SP1 with AR which results in the induction of p21 transcription in SK-N-BE(2)-C tumor cells.)
83. STAT3 leads to AR (DHT induces the interaction between Androgen receptor and STAT3 in LNCaP cells.)

Also drawn, without a connecting line: RAC1 {GTP}

Genes and proteins (86): KDM1A, BMF, PIAS3, SIRT1, SMARCE1, RNF6, NR2C2, RAD9A, RHOA, RHOB, PSMC3IP, SMAD4, FKBP4, NCOR2, PIAS1, SUMO1, AR, RUNX2, RAC1, PRDX1, KAT2B, LOC403934, NCOR1, STAT3, ROCK1, EGFR, HDAC1, PIK3R2, CREB1, FOXO1, KAT7, SIN3A, DSTN, RB1, CARM1, PATZ1, TGIF1, KLK3, PPAP2A, NCOA3, ZNF318, SMAD3, PARK7, ZMIZ1, CDKN1A, EFCAB6, DAXX, RELA, BAG1, LIMK2, MDM2, STUB1, SP1, ROCK2, PTK2, PAK6, UBE3A, ETV5, NR0B2, CAV1, SRC, NCOA1, RAN, RNF14, PIAS4, FLNA, EP300, CTNNB1, CALR, PIK3R1, AKT1, PTEN, UBE2I, PIAS2, BRCA1, CCND1, FHL2, CREBBP, NCOA4, JUN, NCOA2, GSK3B, TGFB1I1, KAT5, CCNE1, RNF4

Diagram labels: Androgen Receptor Signaling Pathway; LEGEND; Protein; mRNA; Enzyme Complex; Protein - protein dissociation; Leads to through unknown mechanism; Negative regulation of gene expression; Auto catalysis; Demethylation; Palmitoylation; Proteolytic cleavage; Induced catalysis; Induced activation; Small molecule; Molecule; Translocation; Negative regulators; Positive regulators; Plasma membrane; Cytoplasm; Extracellular; Endosome; Endoplasmic reticulum; Golgi apparatus; Mitochondrion; Nucleus
Notes on components:
- PTK2 {P}: DHT and testosterone induces phosphorylation of FAK in LNCaP cells.
References:
- Kandasamy K et al. (2010) NetPath: a public resource of curated signal transduction pathways. Genome Biol. PMID 20067622